# RPS6KB1
Organism: Homo sapiens
Identifier: P23443
Protein name: Ribosomal protein S6 kinase beta-1

Regulation collected from pathway and interaction resources:
1. MTOR (Serine/threonine-protein kinase mTOR) activates RPS6KB1 [ACSN, ARN, BEL-Large-Corpus, BioGRID, CA1, Cui2007, HINT, HPRD, HPRD-phos, InnateDB, KEGG, KEGG-MEDICUS, Kinexus, PhosphoPoint, PhosphoSite, REACH, RLIMS-P, SIGNOR, SPIKE, Sparser, Wang, iPTMnet, phosphoELM; PMID 12087098, 9465032, 10567431, 15760907, 11914378, 14679009, 15896331, 15899889, 16922504, 28270148, 11500364, 12604610, 12718876, 15066126, 15809305, 15854902, 15905173, 16183647, 17386266, 18505677, 22544753, 27909983, 29236692, 35904415, 11279232, 12586835, 18669648, 20068231, 9271440, 10601311, 12370290, 14560963, 14993219, 15208671, 15388791, 15718470, 16099428, 16964243, 17081983, 25936802, 10579915, 11940578, 12387821, 12782654, 12829246, 12967624, 15212693, 15621776, 16286006, 17002884, 17510057, 18809477, 19302577, 19448694, 19877273, 20169205, 20459645, 21307646, 21561857, 21602892, 21790669, 21977024, 21980324, 22472346, 22751450, 22873724, 23029019, 23077579, 23261705, 23273915, 23342114, 23486913, 24411482, 24795562, 25062042, 25356520, 25486097, 25505994, 26313911, 26652182, 26698305, 26919095, 27856330, 28122439, 28242756, 28315428, 30250231, 30705751, 30740222, 31195688, 31387554, 31409554, 32695569, 32764535, 33143000, 33311466, 33363046, 34226513]
2. PDPK1 (3-phosphoinositide-dependent protein kinase 1) activates RPS6KB1 [ACSN, CA1, Cui2007, HPRD, HPRD-phos, KEGG, NCI-PID, PhosphoPoint, PhosphoSite, REACH, RLIMS-P, SIGNOR, SPIKE, Sparser, Wang, dbPTM, iPTMnet, phosphoELM; PMID 11500365, 16286006, 17680028, 18802401, 20932932, 9427642, 10601311, 9271440, 11438723, 9445476, 11914378, 12370290, 12586835, 14560963, 14993219, 15208671, 15388791, 15718470, 15809305, 16099428, 17081983, 9465032, 11684675, 12183455, 12429015, 18326039, 19570988, 19864428, 21561857, 26582459, 7489717, 7545671, 9218810, 10209156, 12967624, 23769967, 24604594, 27149630, 29257917, 29867948, 31195688, 31402496, 9529606, 9838087]
3. MAPK1 (Mitogen-activated protein kinase 1) activates RPS6KB1 [ACSN, HPRD, KEGG, Kinexus, PhosphoSite, SIGNOR, Wang, iPTMnet, phosphoELM; PMID 10601235, 11431469, 11940578, 12040186, 12697810, 12738796, 12792650, 15173823, 15187187, 15547943, 16039586, 16227978, 17052211, 17255949, 18039929, 18775330, 19091303, 19541618, 19565474, 20080742, 11279232, 12054624, 9271440, 9722592, 11705993, 14967450, 15774499, 19085255, 21035469, 7545671]
4. MAPK3 (Mitogen-activated protein kinase 3) activates RPS6KB1 [ACSN, HPRD, Kinexus, SIGNOR, Wang, iPTMnet; PMID 10601235, 11431469, 11940578, 12040186, 12697810, 12738796, 12792650, 15173823, 15187187, 15547943, 16039586, 16227978, 17052211, 17255949, 18039929, 18775330, 19091303, 19541618, 19565474, 20080742, 11279232, 9271440, 9722592, 15774499, 14967450]
5. CDK1 (Cyclin-dependent kinase 1) activates RPS6KB1 [HPRD, HPRD-phos, NetworKIN, PhosphoPoint, PhosphoSite, SIGNOR, Sparser, iPTMnet, phosphoELM; PMID 12586835, 18669648, 9271440, 11914378, 14993219, 15208671, 15809305, 16964243, 17081983, 17570479, 11279232, 11872747, 12036952, 12555062, 12740386, 12935893, 15070696, 15235105, 15798205, 11705993, 15774499, 32605021]
6. PDK1 ([Pyruvate dehydrogenase (acetyl-transferring)] kinase isozyme 1, mitochondrial) activates RPS6KB1 [HINT, HPRD, HPRD-phos, InnateDB, KEGG, Kinexus, PhosphoSite, SPIKE, iPTMnet, phosphoELM; PMID 11733037, 16286006, 17110931, 11279232, 18669648, 20068231, 11914378, 12370290, 14560963, 15388791, 15718470, 15809305, 16099428, 9271440, 9445476, 9465032]
7. PIK3CA (Phosphatidylinositol 4,5-bisphosphate 3-kinase catalytic subunit alpha isoform) activates RPS6KB1 [HPRD, HPRD-phos, PhosphoSite, Wang, iPTMnet, phosphoELM; PMID 11279232, 18669648, 20068231, 14623952, 15809305, 15854902, 19079619, 19225151, 20097763, 20599721, 21123297, 24990947, 30021155, 33800846, 34518212]
8. RPS6 (Small ribosomal subunit protein eS6) acts on RPS6KB1 [BioGRID, HINT, HPRD, REACH, Sparser; PMID 12668683, 12867426, 17693255, 21460630, 11438723, 16810323, 12537604, 15854902, 17244624, 17371596, 18809440, 25423127, 28679769, 28954428, 7777579]
9. RPS6KB1 (Ribosomal protein S6 kinase beta-1) acts on RPS6KB1 [HINT, InnateDB, NetPath, PhosphoSite, iPTMnet, phosphoELM; PMID 19864428, 24396066, 25356520, 34596404, 17053147, 10601311, 11914378, 15388791, 15718470, 15809305, 16099428, 9271440, 10856136, 12183455]
10. RPTOR (Regulatory-associated protein of mTOR) activates RPS6KB1 [ACSN, HINT, HPRD, LMPID, REACH, Wang; PMID 12087098, 9465032, 15809305, 19402821, 22493283, 23184942, 26348909, 12150926, 12604610, 16183647, 11967149, 12912989, 28249155]
11. AKT1 (RAC-alpha serine/threonine-protein kinase) activates RPS6KB1 [BEL-Large-Corpus, BioGRID, HINT, HPRD, IntAct, KEGG-MEDICUS, Lit-BM-17, PhosphoPoint, SPIKE, SignaLink3, Wang; PMID 15149849, 11438723, 35271311, 25241761, 12183455, 11943559, 21071413, 23331499]
12. AKT1S1+DEPTOR+MLST8+MTOR+RPTOR complex activates RPS6KB1 [SIGNOR; PMID 10567431, 10579915, 11914378, 15809305, 17510057, 35318320]
13. PPP2CA (Serine/threonine-protein phosphatase 2A catalytic subunit alpha isoform) inhibits (majority of sources) or activates RPS6KB1 [DEPOD, HPRD, KEGG, SIGNOR, SPIKE, Wang; PMID 10200280, 11124802, 2826472, 11438723, 16109716, 16899564]
14. EIF4EBP1 (Eukaryotic translation initiation factor 4E-binding protein 1) acts on RPS6KB1 [HPRD, REACH; PMID 11438723, 22210321, 25423127, 26849807, 30855348]
15. MAPK8 (Mitogen-activated protein kinase 8) activates RPS6KB1 [HINT, HPRD, Lit-BM-17, NetworKIN, RLIMS-P, SignaLink3, iPTMnet; PMID 23816567, 11279232, 17570479, 21988832]
16. NEK6 (Serine/threonine-protein kinase Nek6) activates RPS6KB1 [HPRD, PhosphoSite, REACH, SIGNOR, Wang, iPTMnet, phosphoELM; PMID 11516946, 12023960, 25093993]
17. PPP2CB (Serine/threonine-protein phosphatase 2A catalytic subunit beta isoform) inhibits RPS6KB1 [DEPOD, Wang; PMID 10200280, 11124802, 2826472]
18. RICTOR (Rapamycin-insensitive companion of mTOR) acts on RPS6KB1 [Lit-BM-17, REACH; PMID 15809305, 25241761, 30068931]
19. CDK5 (Cyclin-dependent kinase 5) acts on RPS6KB1 [PhosphoSite, REACH; PMID 30612880, 17220300]
20. IRS1 (Insulin receptor substrate 1) activates RPS6KB1 [HINT, Wang; PMID 18498745, 23045529]
21. MAPK9 (Mitogen-activated protein kinase 9) acts on RPS6KB1 [HPRD, NetworKIN, iPTMnet; PMID 11279232, 17570479]
22. MLST8 (Target of rapamycin complex subunit LST8) activates RPS6KB1 [ACSN, Wang; PMID 12087098, 9465032]
23. PPP2R2A (Serine/threonine-protein phosphatase 2A 55 kDa regulatory subunit B alpha isoform) inhibits RPS6KB1 [BioGRID, Wang; PMID 10200280, 16899564]
24. AKT2 (RAC-beta serine/threonine-protein kinase) activates RPS6KB1 [KEGG-MEDICUS, REACH, Wang; PMID 23567263]
25. CDC42 (Cell division control protein 42 homolog) activates RPS6KB1 [HPRD, SPIKE, Wang; PMID 11438723]
26. CSNK2A1 (Casein kinase II subunit alpha) acts on RPS6KB1 [Kinexus; PMID 7777579]
27. EIF4B (Eukaryotic translation initiation factor 4B) activates RPS6KB1 [HPRD, Wang; PMID 16763566]
28. MAP2K1 (Dual specificity mitogen-activated protein kinase kinase 1) activates RPS6KB1 [Cui2007, REACH, Wang; PMID 18608530]
29. MET (Hepatocyte growth factor receptor) activates RPS6KB1 [REACH, Wang; PMID 28675785]
30. NEK7 (Serine/threonine-protein kinase Nek7) acts on RPS6KB1 [REACH, iPTMnet; PMID 25093993]
31. PHLPP1 (PH domain leucine-rich repeat-containing protein phosphatase 1) inhibits RPS6KB1 [SIGNOR; PMID 21986499]
32. PHLPP2 (PH domain leucine-rich repeat-containing protein phosphatase 2) inhibits RPS6KB1 [SIGNOR; PMID 21986499]
33. PIK3R1 (Phosphatidylinositol 3-kinase regulatory subunit alpha) activates RPS6KB1 [NetPath, Wang; PMID 10856136]
34. PIN1 (Peptidyl-prolyl cis-trans isomerase NIMA-interacting 1) activates RPS6KB1 [HPRD, Wang; PMID 19168580]
35. PPP2R5C (Serine/threonine-protein phosphatase 2A 56 kDa regulatory subunit gamma isoform) inhibits RPS6KB1 [SIGNOR; PMID 20444422]
36. PRKCZ (Protein kinase C zeta type) activates RPS6KB1 [Cui2007, InnateDB, Wang; PMID 16931574]
37. RAC1 (Ras-related C3 botulinum toxin substrate 1) activates RPS6KB1 [HPRD, SPIKE, Wang; PMID 11438723]
38. RHEB (GTP-binding protein Rheb) activates RPS6KB1 [REACH, Wang; PMID 27813490]
39. SRC (Proto-oncogene tyrosine-protein kinase Src) acts on RPS6KB1 [Kinexus; PMID 16640565]
40. TBK1 (Serine/threonine-protein kinase TBK1) acts on RPS6KB1 [PhosphoSite, Sparser; PMID 34245780]
41. TNF (Tumor necrosis factor) activates RPS6KB1 [REACH, Wang; PMID 18952604]
42. Signalling regulators without a cited paper, each activates RPS6KB1: AKT3 [KEGG, KEGG-MEDICUS, Wang]; APLP2, BCR, CD79A, CD79B, CREM, GLMN, GPR160, IL2, ITGA6, ITGB1, KIT, KITLG, PDK2, PRKCA, PRKCB, PRL, RBX1 [Wang]; EPHB2, PDPK2P, PRKACA [KEGG]; MTG1, RORC [Cui2007, Wang]
43. Signalling regulators without a cited paper, each inhibits RPS6KB1: PPARA, PPP2R1A, PPP2R1B, PPP2R5D, RXRA, RXRB, RXRG, TGFB1, TGFB2, TGFB3, TGFBR1, TGFBR2 [Wang]
44. Signalling regulators without a cited paper, each acts on RPS6KB1: STK17B [iPTMnet]
45. MYC (Myc proto-oncogene protein) regulates transcription of RPS6KB1 [ENCODE-proximal, HTRIdb; PMID 18414489]
46. hsa-miR-145 targets the mRNA of RPS6KB1 [miRTarBase, ncRDeathDB; PMID 24157791, 21917858]
47. hsa-miR-145-3p targets the mRNA of RPS6KB1 [ncRDeathDB; PMID 21917858]
48. hsa-miR-195-5p targets the mRNA of RPS6KB1 [miRTarBase; PMID 26080838]
49. hsa-miR-30e-5p;hsa-miR-30e targets the mRNA of RPS6KB1 [miRTarBase; PMID 34727092]
50. hsa-miR-497 targets the mRNA of RPS6KB1 [miRTarBase; PMID 26238185]
51. hsa-miR-5191 targets the mRNA of RPS6KB1 [miRTarBase; PMID 31485593]
52. Small molecules without a cited paper, each acts on RPS6KB1: 216239, 5284616 [CancerDrugsDB]
53. Phosphorylation at Ser40 by CSNK2A1 [KEA; PMID 7777579]
54. Phosphorylation at Ser53 by NEK6 [KEA, PhosphoSite, SIGNOR, phosphoELM; PMID 12023960]
55. Phosphorylation at Tyr62 by SRC [KEA; PMID 16640565]
56. Phosphorylation at Thr229 by PDPK1 [PhosphoSite]
57. Phosphorylation at Thr252 by PDPK1 [HPRD, KEA, NCI-PID, PhosphoSite, REACH, RLIMS-P, SIGNOR, Sparser, dbPTM, phosphoELM; PMID 10601311, 9271440, 9427642, 9445476, 10209156, 12967624, 19864428, 21561857, 23769967, 24604594, 27149630, 29257917, 29867948, 31195688, 31402496, 9529606, 9838087]; PDK1 [HPRD, KEA, PhosphoSite, phosphoELM; PMID 11914378, 9445476]; PIK3CA [HPRD, PhosphoSite, phosphoELM]
58. Phosphorylation at Thr389 by MTOR [PhosphoSite]
59. Dephosphorylation at Thr390 by PHLPP1 [SIGNOR; PMID 21986499]; PHLPP2 [SIGNOR; PMID 21986499]
60. Phosphorylation at Thr390 by MTOR [BEL-Large-Corpus, HPRD, KEA, PhosphoSite, SIGNOR, phosphoELM; PMID 11279232, 18669648, 20068231, 11914378, 12370290, 14560963, 9271440, 9465032, 15212693]; PDK1 [HPRD, KEA, PhosphoSite, phosphoELM; PMID 11279232, 18669648, 20068231, 11914378, 12370290, 14560963, 9271440, 9465032]; PDPK1 [KEA; PMID 11914378, 12370290, 14560963, 9271440, 9465032]; PIK3CA [HPRD, KEA, PhosphoSite, phosphoELM; PMID 11279232, 18669648, 20068231]; DEPTOR [SIGNOR; PMID 11914378]; MLST8 [SIGNOR; PMID 11914378]; RPTOR [SIGNOR; PMID 11914378]; AKT1S1 [SIGNOR; PMID 11914378]; PHLPP1 [SIGNOR; PMID 21986499]; PHLPP2 [SIGNOR; PMID 21986499]
61. Phosphorylation at Ser394 by MTOR [BEL-Large-Corpus, HPRD, KEA, PhosphoSite, REACH, SIGNOR, phosphoELM; PMID 12586835, 18669648, 9271440, 11914378, 14993219, 12782654, 15212693, 20459645, 23486913]; CDK1 [HPRD, KEA, PhosphoSite, SIGNOR, phosphoELM; PMID 12586835, 18669648, 9271440, 11914378, 14993219]; NEK6 [KEA; PMID 12023960]; PDPK1 [PhosphoSite]
62. Phosphorylation at Ser398 by NEK6 [KEA; PMID 12023960]
63. Phosphorylation at Ser403 by NEK6 [KEA, PhosphoSite, SIGNOR, phosphoELM; PMID 12023960]
64. Phosphorylation at Ser411 by CDK5 [PhosphoSite]
65. Phosphorylation at Thr412 by MTOR [BEL-Large-Corpus, HPRD, KEA, PhosphoSite, REACH, RLIMS-P, SIGNOR, Sparser, phosphoELM; PMID 12604610, 10601311, 11914378, 14560963, 15388791, 15718470, 15809305, 16099428, 9271440, 10567431, 10579915, 12387821, 12782654, 12829246, 12967624, 15212693, 15621776, 15854902, 16286006, 17002884, 17510057, 19302577, 19448694, 19877273, 20169205, 21307646, 21561857, 21602892, 21977024, 21980324, 22472346, 22751450, 22873724, 23029019, 23077579, 23273915, 23342114, 23486913, 24411482, 24795562, 25062042, 25356520, 25486097, 25505994, 26313911, 26652182, 26698305, 26919095, 27856330, 28242756, 28315428, 30250231, 30705751, 30740222, 31195688, 31387554, 31409554, 32695569, 32764535, 33143000, 33311466, 33363046, 34226513, 9465032]; RPS6KB1 [HPRD, KEA, PhosphoSite, REACH, phosphoELM; PMID 10601311, 11914378, 15388791, 15718470, 15809305, 16099428, 9271440, 15854902, 20656472, 21945951, 24650799, 25239872, 25423127, 28792981, 29156676, 31627130, 12183455]; PDPK1 [HPRD, KEA, PhosphoSite, REACH, RLIMS-P, SIGNOR, Sparser, phosphoELM; PMID 10601311, 9271440, 11914378, 15388791, 15718470, 15809305, 16099428, 12967624, 21561857, 9427642, 9445476, 12183455]; DEPTOR [REACH, SIGNOR; PMID 28249155, 10567431, 10579915, 15809305, 17510057]; MLST8 [REACH, SIGNOR; PMID 28249155, 10567431, 10579915, 15809305, 17510057]; RPTOR [REACH, SIGNOR; PMID 28249155, 10567431, 10579915, 15809305, 17510057]; AKT1S1 [REACH, SIGNOR; PMID 28249155, 10567431, 10579915, 15809305, 17510057]; PDK1 [HPRD, KEA, PhosphoSite, phosphoELM; PMID 11914378, 15388791, 15718470, 15809305, 16099428]; NEK6 [HPRD, KEA, PhosphoSite, REACH, phosphoELM; PMID 11516946, 12023960, 25093993]; PIK3CA [HPRD, PhosphoSite, phosphoELM]
66. Phosphorylation at Ser424 by CDK5 [PhosphoSite]
67. Phosphorylation at Ser427 by PDPK1 [KEA, phosphoELM; PMID 9271440]; PDK1 [HPRD, KEA, PhosphoSite, phosphoELM; PMID 9271440]
68. Phosphorylation at Ser429 by CDK5 [PhosphoSite]
69. Phosphorylation at Ser434 by MTOR [BEL-Large-Corpus, HPRD, KEA, PhosphoSite, SIGNOR, phosphoELM; PMID 11914378, 12586835, 14993219, 15208671, 15809305, 9271440, 12782654, 15212693, 23486913]; CDK1 [HPRD, KEA, PhosphoSite, SIGNOR, phosphoELM; PMID 12586835, 9271440, 11914378, 14993219, 15208671, 15809305]; PDPK1 [KEA; PMID 11914378, 12586835, 14993219, 15208671, 15809305, 9271440]; MAPK1 [HPRD, KEA, PhosphoSite, SIGNOR, phosphoELM; PMID 9271440, 14967450, 19085255, 21035469, 7545671]; MAPK8 [KEA, PhosphoSite, RLIMS-P; PMID 17570479, 23816567]; MAPK3 [PhosphoSite]; MAPK9 [PhosphoSite]
70. Phosphorylation at Ser441 by PDPK1 [KEA; PMID 17081983, 9271440]; MAPK3 [SIGNOR; PMID 15774499]
71. Phosphorylation at Thr444 by MTOR [BEL-Large-Corpus, KEA, REACH, Sparser; PMID 11914378, 12586835, 17081983, 11940578, 15212693, 18809477, 21790669, 23261705, 30250231]; CDK1 [HPRD, KEA, PhosphoSite, SIGNOR, phosphoELM; PMID 11914378, 12586835, 17081983, 17570479, 11705993, 15774499]; MAPK1 [HPRD, KEA, PhosphoSite, SIGNOR, phosphoELM; PMID 9722592, 11705993, 15774499]; MAPK3 [KEA, PhosphoSite, SIGNOR; PMID 9722592, 15774499]; TBK1 [PhosphoSite]
72. Phosphorylation at Ser447 by MTOR [BEL-Large-Corpus, HPRD, KEA, PhosphoSite, REACH, Sparser, phosphoELM; PMID 11914378, 12586835, 16964243, 17081983, 11940578, 21790669, 30250231]; MAPK1 [HPRD, KEA, PhosphoSite, SIGNOR, phosphoELM; PMID 9271440, 14967450, 19085255, 21035469, 7545671]; CDK1 [HPRD, KEA, PhosphoSite, phosphoELM; PMID 11914378, 12586835, 16964243, 17081983]; MAPK3 [KEA, PhosphoSite; PMID 9271440]; TBK1 [PhosphoSite]
73. Phosphorylation at Thr470 by PDPK1 [KEA; PMID 9271440]
74. Binding partners, no direction known: EIF3B [HINT, InnateDB; PMID 16286006, 18423201, 21986499, 24396066]

Intercellular roles and location: intracellular, receptor
SIGNOR pathways: Insulin Signaling; MTOR Signaling; Nucleotide Biosynthesis
NetPath pathways: B cell receptor (BCR); Brain-derived neurotrophic factor (BDNF); Epidermal growth factor receptor (EGFR); Fibroblast growth factor-1 (FGF1); Follicle-stimulating hormone (FSH); Gastrin; Ghrelin; Interleukin-11 (IL-11); Interleukin-2 (IL-2); Interleukin-4 (IL-4); Interleukin-6 (IL-6); Kit Receptor; Leptin; Prolactin; Receptor activator of nuclear factor kappa-B ligand (RANKL); T Cell Receptor (TCR); Thyroid-stimulating hormone (TSH); Transforming growth factor beta (TGF-beta) receptor; Tumor necrosis factor (TNF) alpha
SignaLink pathways: Receptor tyrosine kinase; WNT